CAB39: pathway-derived functional interactions
Reactome functional interaction network. Organism: Homo sapiens.

- CAB39 acts on [activation] BRSK1, BRSK2, MARK2, MARK4, SIK1, SIK2, SIK3, STK26.
- CAB39 acts on [catalysis] PRKAA1, PRKAA2, PRKAB1, PRKAB2, PRKAG1, PRKAG2, PRKAG3.
- CAB39 is acted on by [activation] PRKACA.
- CAB39 is functionally linked, without direction, to [same complex, shared input] STK11, STRADA, STRADB.